Data on one enzyme class from the literature (BRENDA) (part 3 of 6)
Natural substrates and products in Cereibacter sphaeroides: nitrite + ferrocytochrome c2 -> NO + H2O + ferricytochrome c2 (there is likely an unidentified electron donor, in addition to c2 that transfers electrons to nitrite reductase) [Laratta 2006]
Substrates and products in Cereibacter sphaeroides: N,N-dimethyl-p-phenylenediamine + oxidized benzyl viologen -> ? [Michalski 1985]; nitrite + ferrocytochrome c -> nitric oxide + H2O + ferricytochrome c (artificial electron donor: reduced benzyl viologen) [Michalski 1985]; O2-. + H+ -> H2O2 + O2 (purified enzyme shows superoxide dismutase activity, approx. one-third that of pure superoxide dismutase) [Michalski 1985]; nitrite + ferrocytochrome c -> nitric oxide + H2O + ferricytochrome c [Zhao 2002]; nitrite + ferrocytochrome c(gamma) -> NO + H2O + ferricytochrome c(gamma) [Laratta 2006]; nitrite + ferrocytochrome c2 -> NO + H2O + ferricytochrome c2 [Laratta 2006]; nitrite + ferrocytochrome V(gamma) + H+ <=> nitric oxide + H2O + ferricytochrome V(gamma) [Laratta 2006]
Metals and ions in Cereibacter sphaeroides: copper (one subunit contains a type 1 copper center, the second subunit a type 2 copper center, activity of copper depleted enzyme can be restored) [Michalski 1985]; copper [Zhao 2002]
Inhibitors (-) in Cereibacter sphaeroides: EDTA (1 mM, complete inhibition after preincubation for 10 min) [Michalski 1985]; KCN [Michalski 1985]; Urea (4 M, 60% inhibition) [Michalski 1985]
KM in Cereibacter sphaeroides: 0.0357 mM for nitrite [Michalski 1985]
kcat in Cereibacter sphaeroides: 0.1 s-1 for ferrocytochrome V(gamma) [Laratta 2006]; 5 s-1 for ferrocytochrome c2 [Laratta 2006]
Specific activity in Cereibacter sphaeroides: 40 µmol/min/mg (if reduced nitrite is measured) [Michalski 1985]; 80-90 µmol/min/mg (if oxidized benzyl viologen is measured) [Michalski 1985]
Variants in Cereibacter sphaeroides: D129A (low activity) [Zhao 2002]; D129N (low activity) [Zhao 2002]; H287A (very low activity) [Zhao 2002]; I289A (activity comparable to wild-type) [Zhao 2002]; I289V (activity comparable to wild-type) [Zhao 2002]; M182T (activity comparable to wild-type) [Zhao 2002]
Subunits in Cereibacter sphaeroides: dimer (2 * 39000-42000, enzyme composed of 2 nonidentical subunits: one contains Cu2+ type 1, the second subunit contains Cu2+ type 2, SDS-PAGE) [Michalski 1985]
Molecular weight in Cereibacter sphaeroides: 80000 Da (gel filtration, gradient PAGE) [Michalski 1985]
Thermal stability in Cereibacter sphaeroides: 70 °C (activity is not affected after treatment for 10 min, first step in purification) [Michalski 1985]
Cloning in Cereibacter sphaeroides: expression of wild-type, D129A, D129N, H287A, I289A and I289V mutant enzymes in Escherichia coli [Zhao 2002]
Purification in Cereibacter sphaeroides: f. sp. denitrificans [Michalski 1985]
Natural substrates and products in Hyphomicrobium denitrificans: nitrite + reduced electron donor -> NO + H2O + oxidized electron donor [Xie 2004]
Substrates and products in Hyphomicrobium denitrificans: nitrite + reduced azurin -> NO + H2O + oxidized azurin [Xie 2004]; nitrite + reduced benzyl viologen -> NO + H2O + oxidized benzyl viologen [Deligeer; Fukunaga 2002]; nitrite + reduced phenazine methosulfate -> NO + oxidized phenazine methosulfate [Sasaki 2020]
Metals and ions in Hyphomicrobium denitrificans: copper (enzyme contains 2 type I copper and 1 type II copper ions) [Xie 2004]; copper (2.6 atoms copper per subunit, 2 type 1 Cu and 0.6 type 2 Cu) [Deligeer; Fukunaga 2002]; copper [Sasaki 2020]
KM in Hyphomicrobium denitrificans: 0.62 mM for nitrite (25°C, pH 5.5) [Deligeer; Fukunaga 2002]
kcat in Hyphomicrobium denitrificans: 320 s-1 for nitrite (25°C, pH 5.5) [Deligeer; Fukunaga 2002]
Variants in Hyphomicrobium denitrificans: C114A (lacks the type I copper ion in the N-terminal domain, shows catalytic activity) [Xie 2004]; C260A (lacks the type I copper ion in the C-terminal domain, no nitrite-reduction activity) [Xie 2004]; the core type 1 copper mutant displays a long-range electron tunneling route via a hydrophobic beta-strand, thereby bypassing the type 1 copper core and delivering electrons directly to the catalytic type 2 copper center [Sasaki 2020]
Subunits in Hyphomicrobium denitrificans: hexamer (6 * 50000) [Xie 2004]; octamer (8 * 50000, SDS-PAGE) [Deligeer; Fukunaga 2002]; hexamer (crystallization data) [Sasaki 2020]
Molecular weight in Hyphomicrobium denitrificans: 50000 Da (6 * 50000) [Xie 2004]; 50000 Da (8 * 50000, SDS-PAGE) [Deligeer; Fukunaga 2002]; 400000 Da (gel filtration) [Deligeer; Fukunaga 2002]
Crystal structure in Hyphomicrobium denitrificans: hanging drop vapour diffusion, 0.002 ml protein solution containing 20 mg/ml protein in 20 mM Tris-Hcl, pH 7.5 are mixed with reservoir solution containing 18% polyethylene glycol 4000 and 100 mM Tris-HCl, pH 8.9 at 20°C, crystals of wild-type HdNIR and C260A mutant diffract to 2.35 A and 3.5 A, respectively [Xie 2004]; in complex with its electron-donor protein pseudoazurin [Hira 2009]; the type 1 copper in the N-terminal tethered cupredoxin domain is placed too far away from the catalytic core type i copper for effective electron transfer. The N-terminal peptide that carries His27 plays a role in water-mediated anchoring of the substrate at the type 2 copper site [Sasaki 2020]
Purification in Hyphomicrobium denitrificans: recombinant enzyme [Xie 2004]; ammonium sulfate, CM-Sephadex, DEAE-Sephadex A-50, Sephacryl S-200, Sephadex G-50, Resource Q, Poros PE/M [Deligeer; Fukunaga 2002]
Reaction and mechanism in Achromobacter cycloclastes: nitric oxide + H2O + ferricytochrome c = nitrite + ferrocytochrome c + 2 H+ (reaction mechanism, overview. The transformation from the initial O-coordination of substrate to the final N-coordination of product is achieved by electron transfer from T1 copper to T2 copper, rather than by the previously reported side-on coordination of a NO intermediate, which only takes place in the reduced enzyme. Role of structural change in the critical residue Asp98, which affects the energetics of substrate attachment and product release at the T2 copper reaction center, while it does not significantly affect the activation energy and reaction pathways of the nitrite reduction process) [Li 2015]
Natural substrates and products in Achromobacter cycloclastes: nitrite + ferrocytochrome c + 2 H+ -> nitric oxide + H2O + ferricytochrome c [Li 2015]
Substrates and products in Achromobacter cycloclastes: nitrite + ferrocytochrome c -> nitric oxide + H2O + ferricytochrome c [Ichiki 2001]; nitrite + reduced benzyl viologen -> NO + H2O + oxidized benzyl viologen [Yamaguchi 2005]; nitrite + reduced pseudoazurin -> NO + oxidized pseudoazurin (the rate-determining step in the enzyme reaction sequence is not the intermolecular electron transfer process between pseudoazurin and AcNIR, but the reduction of substrate by AcNIR in the steady-state assay system) [Yamaguchi 2005]
Cofactors in Achromobacter cycloclastes: cytochrome c [Li 2015]
Metals and ions in Achromobacter cycloclastes: copper (green copper enzyme) [Ichiki 2001]; Cu2+ (each monomer of the trimeric enzyme contains two copper sites: type I (T1) and type II (T2), which are connected via a cysteine (Cys)-histidine (His) bridge for rapid electron transfer. T1 and T2 copper sites structure, PDB ID 2BWD) [Li 2015]
Function in Achromobacter cycloclastes: metabolism (the enzyme is involved in the denitrification anoxic process, which occurs in four reduction steps: initial conversion of nitrate to nitrite, followed by transformation of nitrite to nitric oxide, subsequent reduction of nitric oxide to nitrous oxide, and the final conversion of nitrous oxide to dinitrogen gas. All stages are catalyzed by complex metalloenzymes with different transition metal cofactors. Dissimilatory nitrite reductases (NiRs) catalyze the reduction of nitrite to nitric oxide, the committed step in denitrification. There are two main types: one containing iron (cd1NiRs) and the other copper (CuNiRs)) [Li 2015]; determination of the activation energies, transition states, and minimum energy pathways of CuNiR for reaction mechanism analysis. Structure modelling of the CuNiR active site involving residues His100, His135, His306, Asp98, His255, Ile257 and four water molecules. Structure-function analysis, detailed overview [Li 2015]
Variants in Achromobacter cycloclastes: W144L (visible absorption and EPR spectrum is similar to that of wild-type AcNIR. The redox potentials of the mutant is also nearly equal to that of wild-type. Although the enzymatic activities of the mutants are also the same as that of wild-type enzyme, the intermolecular electron transfer rate constants from pseudoazurin to mutant AcNIRs is 3-4fold less than that from pseudoazurin to wild-type AcNIR using electrochemical methods) [Yamaguchi 2005]; W144L/Y203L (visible absorption and EPR spectrum is similar to that of wild-type AcNIR. The redox potentials of the mutant is also nearly equal to that of wild-type. Although the enzymatic activities of the mutants are also the same as that of wild-type enzyme, the intermolecular electron transfer rate constants from pseudoazurin to mutant AcNIRs is 3-4fold less than that from pseudoazurin to wild-type AcNIR using electrochemical methods) [Yamaguchi 2005]; Y203L (visible absorption and EPR spectrum is similar to that of wild-type AcNIR. The redox potentials of the mutant is also nearly equal to that of wild-type. Although the enzymatic activities of the mutants are also the same as that of wild-type enzyme, the intermolecular electron transfer rate constants from pseudoazurin to mutant AcNIRs is 3-4fold less than that from pseudoazurin to wild-type AcNIR using electrochemical methods) [Yamaguchi 2005]
Subunits in Achromobacter cycloclastes: trimer (3 * 37000, calculated from sequence, crystal structure) [Ichiki 2001]; homotrimer (CuNiRs are organized as homotrimers with three identical monomers tightly associated together) [Li 2015]
Molecular weight in Achromobacter cycloclastes: 37000 Da (3 * 37000, calculated from sequence, crystal structure) [Ichiki 2001]; 69000 Da (gel filtration) [Ichiki 2001]; 105000 Da (sedimentation equlibrium) [Ichiki 2001]
Crystal structure in Achromobacter cycloclastes: atomic resolution structures of four forms of the green Cu-nitrite reductase: structure of the resting state of the enzyme at 0.9 A, structure of then nitrite-soaked complex at 1.10 A resolution, structure of the endogenously bound NO complex at 1.12-A resolution, structure of endogenously bound nitrite and NO in the same crystal at 1.15-A resolution [Antonyuk 2005]
Reaction and mechanism in Geobacillus thermodenitrificans: nitric oxide + H2O + ferricytochrome c = nitrite + ferrocytochrome c + 2 H+ (the proposed mechanisms for the reduction of nitrite by CuNiRs include intramolecular electron and proton transfers, proton-coupled electron transfer is one of the key processes in enzyme reactions, density functional theory calculations analysis. The reduction of T2 Cu site promotes the proton transfer, and the hydrogen bond network around the binding site has an important role not only to stabilize the nitrite binding but also to promote the proton transfer to nitrite. Reaction mechanism, overview) [Lintuluoto 2016]; nitric oxide + H2O + ferricytochrome c = nitrite + ferrocytochrome c + 2 H+ (reaction mechanism, overview. Mobility of two residues essential to catalytic activity, Asp98 and His244, are sterically restricted in GtNIR by Phe109 on a characteristic loop structure that is found above Asp98 and by an unusually short CH-O hydrogen bond observed between His244 and water, respectively. Analysis of the hydrogen-bond networks around His244 and the flow path of protons consumed by nitrite reduction. The electron transfer reaction is coupled with the proton transfer reaction) [Fukuda 2014b]
Natural substrates and products in Geobacillus thermodenitrificans: nitrite + ferrocytochrome c + 2 H+ -> nitric oxide + H2O + ferricytochrome c [Lintuluoto 2016, Fukuda 2014b]
Cofactors in Geobacillus thermodenitrificans: cytochrome c [Lintuluoto 2016, Fukuda 2014b]
Metals and ions in Geobacillus thermodenitrificans: Cu2+ (homotrimeric CuNIR contains one type 1 (T1Cu) and one type 2 Cu (T2Cu) site per monomer. The T1Cu atom is coordinated by four amino acid residues (two histidine residues, cysteine and methionine) and functions as a receptor site for the electron supplied by an electron-donor protein such as c-type heme-containing cytochrome or blue-copper proteins. The T2Cu site is a catalytic centre composed of three histidine residues and an axial ligand water molecule. Copper centre structure, overview) [Fukuda 2014b]
Function in Geobacillus thermodenitrificans: geometric structure of the nitrite-bound T2 Cu site in GtNiR using density functional theory, DFT, calculations. The reduction of T2 Cu site promotes the proton transfer. Optimized structures of nitrite binding forms under physiological pH conditions and in neutral states, detailed overview [Lintuluoto 2016]; physiological function (dissimilatory reduction of nitrite by copper-containing nitrite reductase (CuNiR) is an important step in the geobiochemical nitrogen cycle) [Lintuluoto 2016]; metabolism (the enzyme catalyzes the key reaction in denitrification as the nitrogen compound is changed from an ionic state to a gaseous molecule) [Fukuda 2014b]; physiological function (copper-containing nitrite reductase (CuNIR) catalyzes the reduction of nitrite (NO2 ) to nitric oxide (NO) during denitrification) [Fukuda 2014b]
Localisation in Geobacillus thermodenitrificans: periplasm [Fukuda 2014b]
Variants in Geobacillus thermodenitrificans: C135A (mutant structure analysis, nitrite bound to the T2 Cu site in the eta1-O end-on form, structure analysis, PDB ID 3WKP) [Lintuluoto 2016]; C135A (site-directed mutagenesis, the crystal structure of mutant C135A with nitrite displays a unique eta1-O coordination mode of nitrite at the catalytic copper site (T2Cu) unlike the wild-type enzyme) [Fukuda 2014b]; C135A (in the anaerobic synchrotron-radiation crystallography structure with peroxide bound to the type 2 copper atom, the peroxide molecule is mainly observed in a side-on binding manner, with a possible minor end-on conformation) [Fukuda 2018]
Subunits in Geobacillus thermodenitrificans: homotrimer (3 * 35478, sequence calculation) [Fukuda 2014b]; CuNIR typically has a homotrimeric structure containing one type 1 (T1Cu) and one type 2 Cu (T2Cu) site per monomer [Fukuda 2014b]
Crystal structure in Geobacillus thermodenitrificans: crystal structure analysis and computational modelling, the model includes the T2 Cu site, the nitrite, three His residues coordinated to the T2 Cu site, and the second sphere residues Asp98, His244, and Val246. Additionally, two water molecules are included. One water molecule is labeled WAT1 occupying an intermediate position between Asp98 and His244 and another is labeled WAT2 and seems to interact with Asp98 in the initial coordinates of the X-ray structure, from PDB ID 3WKP [Lintuluoto 2016]; purified wild-type enzyme with chloride- and formate-bound, as well as purified enzyme mutant C135A with nitrite-bound, hanging drop vapour diffusion method, mixng of 0.0015 ml of 100 mg/ml protein solution with 0.001 5 ml of well solution containing 0.1 M acetate buffer, pH 4.5, 5.0% w/v PEG 4000, 75 mM CuSO4, and 200 mM sodium formate, and equilibration against 0.45 ml well solution, soaking of C135A mutant crystals in nitrite solution, at 20°C, X-ray diffraction structure determination and analysis at 1.15 A and 1.90 A resolution, respectively [Fukuda 2014b]; the dioxygen present in an aerobically manipulated crystal can bind to the catalytic type 2 copper site of NirK during anaerobic synchrotron-radiation crystallography experiments. The structure shows a dual conformation of one water molecule as an axial ligand in the type 2 copper site. In the structure of the C135A mutant with peroxide bound to the type 2 copper atom, the peroxide molecule is mainly observed in a side-on binding manner, with a possible minor end-on conformation [Fukuda 2018]
Cloning in Geobacillus thermodenitrificans: gene nirK, recombinant expression of wild-type and mutant enzymes in Escherichia coli strain BL21(DE3) [Fukuda 2014b]; expression in Escherichia coli [Fukuda 2018]
Purification in Geobacillus thermodenitrificans: recombinant wild-type and mutant enzymes from Escherichia coli strain BL21(DE3) by ammonium sulfate fractionation, hydrophobic interaction chromatography, dialysis, and anion exchange chromatography, followed by gel filtration [Fukuda 2014b]
Substrates and products in Fusarium oxysporum: nitrite + ferrocytochrome c -> nitric oxide + H2O + ferricytochrome c [Ichiki 2001]; nitrite + methyl viologen -> NO + oxidized methyl viologen + H2O [Kim 2009]
Metals and ions in Fusarium oxysporum: copper (blue copper enzyme) [Ichiki 2001]; copper (ligands of the type 1 and 2 Cu centers are completely conserved in NiR. They are His253, Cys294, His302, and Met307 for the type 1 Cu center and His258, His293, and His456 for type 2.Asp256 and His405 residues are important for enzyme catalysis by forming a hydrogen bond network on the type 2 Cu center. The EPR spectrum is also characteristic of NirK proteins that contain both type 1 and type 2 copper centers) [Kim 2009]
Inhibitors (-) in Fusarium oxysporum: CO (20% residual activity) [Kim 2009]; diethyldithiocarbamate (1 mM, 10% residual activity) [Kim 2009]; EDTA (1 mM, 60% resiudal activity) [Kim 2009]; KCN (1 mM, 5% residual activity) [Kim 2009]
Specific activity in Fusarium oxysporum: 303 µmol/min/mg (pH 6.5, 35°C) [Kim 2009]
Localisation in Fusarium oxysporum: mitochondrion (the first 65 amino acid residues of theN-terminal domain constitute a mitochondrial targeting signal, sequence analysis) [Kim 2009]
Subunits in Fusarium oxysporum: dimer (2 * 41800, SDS-PAGE) [Ichiki 2001]; x * 53705, calculated, x * 60000, SDS-PAGE [Kim 2009]
Molecular weight in Fusarium oxysporum: 41800 Da (2 * 41800, SDS-PAGE) [Ichiki 2001]; 83300 Da (gel filtration) [Ichiki 2001]; 53705 Da (x * 53705, calculated, x * 60000, SDS-PAGE) [Kim 2009]; 60000 Da (x * 53705, calculated, x * 60000, SDS-PAGE) [Kim 2009]; 900000 Da (gel filtration, aggregate) [Kim 2009]
pH optimum in Fusarium oxysporum: 6.5 (optimum below pH 6.5) [Kim 2009]
Purification in Fusarium oxysporum: purified NiR exhibits a blue color spectrum showing maximum absorbance at 594 nm [Kim 2009]
Natural substrates and products in Pseudomonas stutzeri: nitrite + ferrocytochrome c -> NO + H2O + ferricytochrome c [Farver 2002, Farver 2003]
Substrates and products in Pseudomonas stutzeri: O2 + ferrocytochrome c -> H2O + ferricytochrome c [Farver 2003]; activity is associated with histidine/methionine coordination at heme c, and the cytochrome cd1 is activated by exposure to its physiological substrate without the necessity of passing through the reduced state, reactivity toward nitrite is also observed for oxidized cytochrome cd1 from Pseudomonas stutzeri suggesting a more general involvement of the EPR-silent FeIII heme d1 species in nitrite reduction [van Wonderen 2007]
Cofactors in Pseudomonas stutzeri: heme c [Silvestrini 1994, Farver 2003]; heme c (electron uptake site) [Farver 2002]; Heme d1 (nitrite reduction site) [Farver 2002]; Heme d1 [Farver 2003]; cytochrome cd1 (cytochromes cd1 are dimeric bacterial nitrite reductases, which contain two hemes per monomer. Heme c, which transfers electrons from donor proteins into the active site, has two histidine ligands in the oxidized enzyme from Paracoccus pantotrophus. During reduction of this enzyme, Tyr25 dissociates from the distal side of heme d1, and one heme c ligand is replaced by methionine. Spectral analysis, overview) [van Wonderen 2007]; heme (heme c and heme d1, cytochromes cd1 are dimeric bacterial nitrite reductases, which contain two hemes per monomer) [van Wonderen 2007]
Metals and ions in Pseudomonas stutzeri: Iron (in heme c and heme d1) [Farver 2003]
Activators (+) in Pseudomonas stutzeri: cytochrome cd1 is activated by exposure to its physiological substrate without the necessity of passing through the reduced state [van Wonderen 2007]
Subunits in Pseudomonas stutzeri: dimer [Silvestrini 1994, Farver 2002, van Wonderen 2007]; dimer (2 * 60000) [Farver 2003]
Molecular weight in Pseudomonas stutzeri: 60000 Da (2 * 60000) [Farver 2003]
pH optimum in Pseudomonas stutzeri: 6.5 [van Wonderen 2007]
pH range in Pseudomonas stutzeri: almost no activity at pH 9.0 [van Wonderen 2007]
Organism in Pseudomonas stutzeri: addition of nitrate to oxygen-limited cells induces cytochrome cd1 synthesis [Hartig 1999]
Substrates and products in Ralstonia pickettii: nitrite + reduced phenazine methosulfate -> NO + oxidized phenazine methosulfate [Hedison 2019]
Metals and ions in Ralstonia pickettii: copper (tethering does not enhance the rate of electron delivery from its pendant cytochrome c to the catalytic copper-containing core. Tethering communicates the redox state of the heme to the distant type 2 copper center that helps initiate substrate binding for catalysis. It also tunes copper reduction potentials, suppresses reductive enzyme inactivation, enhances enzyme affinity for substrate, and promotes inter-copper electron transfer) [Hedison 2019]
Inhibitors (-) in Ralstonia pickettii: nitrite [Hedison 2019]
Ki in Ralstonia pickettii: 130 mM for nitrite (core protein, pH 6.5, 25°C) [Hedison 2019]; 160 mM for nitrite (core protein carrying mutation Y327F, pH 6.5, 25°C) [Hedison 2019]
KM in Ralstonia pickettii: 0.0016 mM for nitrite (wild-type, pH 6.5, 25°C) [Hedison 2019]; 0.29 mM for nitrite (core protein carrying mutation Y327F, pH 6.5, 25°C) [Hedison 2019]; 0.41 mM for nitrite (core protein, pH 6.5, 25°C) [Hedison 2019]
kcat in Ralstonia pickettii: 1.1 s-1 for nitrite (wild-type, pH 6.5, 25°C) [Hedison 2019]; 2.3 s-1 for nitrite (core protein, pH 6.5, 25°C) [Hedison 2019]; 2.6 s-1 for nitrite (core protein carrying mutation Y327F, pH 6.5, 25°C) [Hedison 2019]
kcat/KM in Ralstonia pickettii: 5.6 mM-1 s-1 for nitrite (core protein, pH 6.5, 25°C) [Hedison 2019]; 8.8 mM-1 s-1 for nitrite (core protein carrying mutation Y327F, pH 6.5, 25°C) [Hedison 2019]; 690 mM-1 s-1 for nitrite (wild-type, pH 6.5, 25°C) [Hedison 2019]
Function in Ralstonia pickettii: metabolism (tethering does not enhance the rate of electron delivery from its pendant cytochrome c to the catalytic copper-containing core. Tethering communicates the redox state of the heme to the distant type 2 copper center that helps initiate substrate binding for catalysis. It also tunes copper reduction potentials, suppresses reductive enzyme inactivation, enhances enzyme affinity for substrate, and promotes inter-copper electron transfer. Nitrite binding and enzyme turnover is controlled by heme reduction and prevents NiR inactivation) [Hedison 2019]
Variants in Ralstonia pickettii: Y323A (about 90% of wild-type activity. Tether residue Tyr 323 is a gatekeeper for nitrite binding. The water molecules occupying free space above type 2 copper are connected by strong hydrogen bonds, while the channel space, opposite to the NiR-core, is open and contains full occupancy waters) [Hedison 2019]; Y323E (about 90% of wild-type activity. Tether residue Tyr 323 is a gatekeeper for nitrite binding. The water molecules occupying free space above type 2 copper are connected by strong hydrogen bonds, while the channel space, opposite to the NiR-core, is open and contains full occupancy waters) [Hedison 2019]; Y323F (about 90% of wild-type activity. Tether residue Tyr 323 is a gatekeeper for nitrite binding. Mutant has a single water, W1, bound to the type 2 copper site) [Hedison 2019]
Natural substrates and products in Homo sapiens: cross-linked hemoglobin bis-tetramers with good oxygen delivery potential have 3fold enhanced nitrite reductase activity, compared to native protein and cross-linked tetramers. Conjugation of four polyethylene glocol chains to the bis-tetramer at each beta-Cys-93 produces a material with additionallly 2.5fold increased nitrite reductase activity while retaining cooperativity [Lui 2009]
Substrates and products in Homo sapiens: mARC can generate nitric oxide from nitrite when forming an electron transfer chain with NADH, cytochrome b5, and NADH-dependent cytochrome b5 reductase [Sparacino-Watkins 2014]; nitrite + ferrocytochrome b5 + 2 H+ -> nitric oxide + H2O + ferricytochrome b5 [Sparacino-Watkins 2014]
Metals and ions in Homo sapiens: Molybdenum (nitrite reduction is catalyzed by molybdenum in the active site) [Sparacino-Watkins 2014]
Inhibitors (-) in Homo sapiens: Tungsten (replacement of molybdenum by tungsten abolishes NO formation) [Sparacino-Watkins 2014]
KM in Homo sapiens: 9.5 mM for nitrite (pH 7.4, temperature not specified in the publication) [Sparacino-Watkins 2014]
kcat in Homo sapiens: 0.1 s-1 for nitrite (pH 7.4, temperature not specified in the publication) [Sparacino-Watkins 2014]
Localisation in Homo sapiens: mitochondrion [Sparacino-Watkins 2014]
Variants in Homo sapiens: C273A (mutation in the putative active site cysteine residue, known to coordinate molybdenum binding. NO formation is abolished by the C273A mutation) [Sparacino-Watkins 2014]
Subunits in Homo sapiens: x * 35000, SDS-PAGE, recombinant His-tagged protein lacking the mitochondrial translocation motif [Sparacino-Watkins 2014]
pH optimum in Homo sapiens: 6.5 [Sparacino-Watkins 2014]
pH range in Homo sapiens: 7.5 (3fold decrease in the rate of NO formation compared to pH 6.5) [Sparacino-Watkins 2014]
Cloning in Homo sapiens: expression in Escherichia coli and in HEK cell [Sparacino-Watkins 2014]
Application in Homo sapiens: medicine (study on use of stabilized hemoglobin as alternative to red cells. Cross-linked hemoglobin bis-tetramers with good oxygen delivery potential have 3fold enhanced nitrite reductase activity, compared to native protein and cross-linked tetramers. Conjugation of four polyethylene glocol chains to the bis-tetramer at each beta-Cys-93 produces a material with additionallly 2.5fold increased nitrite reductase activity while retaining cooperativity) [Lui 2009]

Enzyme: EC 1.7.2.1: nitrite reductase (NO-forming).
Protein in Cereibacter sphaeroides: f. sp. denitrificans [Michalski 1985]; studied in [Zhao 2002]; strain 2.4.3 [Laratta 2006]
Protein in Hyphomicrobium denitrificans: A3151 [Xie 2004]; studied in [Deligeer; Fukunaga 2002, Hira 2009]; HYPDE_25578 (N0B9M5) [Sasaki 2020]
Names used in Hyphomicrobium denitrificans: copper-containing nitrite reductase [Xie 2004]; HdNIR [Xie 2004]; HydNIR [Deligeer; Fukunaga 2002]; HYPDE_25578 [Sasaki 2020]
Protein in Achromobacter cycloclastes: nirK (P25006) [Ichiki 2001, Antonyuk 2005, Li 2015]; IAM1013 [Yamaguchi 2005]
Names used in Achromobacter cycloclastes: AcNIR [Yamaguchi 2005]; copper-containing nitrite reductase [Li 2015]; CuNIR [Li 2015]; dissimilatory nitrite reductase [Li 2015]; NiR [Li 2015]; NirK [Li 2015]
Protein in Geobacillus thermodenitrificans: nirK (A4IL26) [Lintuluoto 2016, Fukuda 2014b]; A0A1W6VP04 [Fukuda 2018]
Names used in Geobacillus thermodenitrificans: copper-containing nitrite reductase [Lintuluoto 2016, Fukuda 2014b]; CuNIR [Lintuluoto 2016, Fukuda 2014b]; GtNiR [Lintuluoto 2016, Fukuda 2014b]; NirK [Lintuluoto 2016, Fukuda 2014b, Fukuda 2018]
Protein in Fusarium oxysporum: studied in [Ichiki 2001]; NirK (A9XR52) [Kim 2009]
Names used in Fusarium oxysporum: NirK [Kim 2009]
Protein in Pseudomonas stutzeri: studied in [Silvestrini 1994, Calmels 1996, Hartig 1999, Farver 2002, Farver 2003]; nirS (P24040) (strain ZoBell ATCC 14405) [van Wonderen 2007]
Names used in Pseudomonas stutzeri: PsNiR [Farver 2002]; nitrite reductase [van Wonderen 2007]
Protein in Ralstonia pickettii: Rpic_4015 (B2UHR8) [Hedison 2019]
Names used in Ralstonia pickettii: NiR [Hedison 2019]; Rpic_4015 [Hedison 2019]
Protein in Homo sapiens: studied in [Lui 2009]; MTARC1 (Q5VT66), MTARC2 (Q969Z3) [Sparacino-Watkins 2014]
Names used in Homo sapiens: hemoglobin [Lui 2009]; mARC1 [Sparacino-Watkins 2014]; mARC2 [Sparacino-Watkins 2014]; mitochondrial amidoxime reducing component [Sparacino-Watkins 2014]

References:
[Silvestrini 1994] Silvestrini, M.C.; Falcinelli, S.; Ciabatti, I.; Cutruzzola, F.; Brunori, M. Pseudomonas aeruginosa nitrite reductase (or cytochrome oxidase): an overview (1994), Biochimie, 76, 641-654.
[Calmels 1996] Calmels, S.; Ohshima, H.; Henry, Y.; Bartsch, H. Characterization of bacterial cytochrome cd(1)-nitrite reductase as one enzyme responsible for catalysis of nitrosation of secondary amines (1996), Carcinogenesis, 17, 533-536.
[Hartig 1999] Hartig, E.; Zumft, W.G. Kinetics of nirS expression (cytochrome cd1 nitrite reductase) in Pseudomonas stutzeri during the transition from aerobic respiration to denitrification: evidence for a denitrification-specific nitrate- and nitrite-responsive regulatory system (1999), J. Bacteriol., 181, 161-166.
[Michalski 1985] Michalski, W.P.; Nicholas, D.J.D. Molecular characterization of a copper-containing nitrite reductase from Rhodopseudomonas sphaereoides forma sp. denitrificans (1985), Biochim. Biophys. Acta, 828, 130-137.
[Ichiki 2001] Ichiki, H.; Tanaka, Y.; Mochizuki, K.; Yoshimatsu, K.; Sakurai, T.; Fujiwara, T. Purification, characterization, and genetic analysis of Cu-containing dissimilatory nitrite reductase from a denitrifying halophilic archaeon, Haloarcula marismortui (2001), J. Bacteriol., 183, 4149-4156.
[Zhao 2002] Zhao, Y.; Lukoyanov, D.A.; Toropov, Y.V.; Wu, K.; Shapleigh, J.P.; Scholes, C.P. Catalytic function and local proton structure at the type 2 copper of nitrite reductase: the correlation of enzymatic pH dependence, conserved residues, and proton hyperfine structure (2002), Biochemistry, 41, 7464-7474.
[Xie 2004] Xie, Y.; Inoue, T.; Seike, N.; Matsumura, H.; Kanbayashi, K.; Itoh, K.; Kataoka, K.; Yamaguchi, K.; Suzuki, S.; Kai, Y.; Deligeer Crystallization and preliminary x-ray crystallographic studies of dissimilatory nitrite reductase isolated from Hyphomicrobium denitrificans A3151 (2004), Acta Crystallogr. Sect. D, D60, 2383-2386.
[Farver 2002] Farver, O.; Kroneck, P.M.; Zumft, W.G.; Pecht, I. Intramolecular electron transfer in cytochrome cd(1) nitrite reductase from Pseudomonas stutzeri; kinetics and thermodynamics (2002), Biophys. Chem., 98, 27-34.
[Deligeer; Fukunaga 2002] Deligeer; Fukunaga, R.; Kataoka, K.; Yamaguchi, K.; Kobayashi, K.; Tagawa, S.; Suzuki, S. Spectroscopic and functional characterization of Cu-containing nitrite reductase from Hyphomicrobium denitrificans A3151 (2002), J. Inorg. Biochem., 91, 132-138.
[Farver 2003] Farver, O.; Kroneck, P.M.; Zumft, W.G.; Pecht, I. Allosteric control of internal electron transfer in cytochrome cd1 nitrite reductase (2003), Proc. Natl. Acad. Sci. USA, 100, 7622-7625.
[Yamaguchi 2005] Yamaguchi, K.; Shuta, K.; Suzuki, S. Roles of Trp144 and Tyr203 in copper-containing nitrite reductase from Achromobacter cycloclastes IAM1013 (2005), Biochem. Biophys. Res. Commun., 336, 210-214.
[Laratta 2006] Laratta, W.P.; Nanaszko, M.J.; Shapleigh, J.P. Electron transfer to nitrite reductase of Rhodobacter sphaeroides 2.4.3: examination of cytochromes c2 and cY (2006), Microbiology, 152, 1479-1488.
[Antonyuk 2005] Antonyuk, S.V.; Strange, R.W.; Sawers, G.; Eady, R.R.; Hasnain, S.S. Atomic resolution structures of resting-state, substrate- and product-complexed Cu-nitrite reductase provide insight into catalytic mechanism (2005), Proc. Natl. Acad. Sci. USA, 102, 12041-12046.
[Hira 2009] Hira, D.; Nojiri, M.; Suzuki, S. Crystallization and preliminary X-ray diffraction analysis of a complex between the electron-transfer partners hexameric Cu-containing nitrite reductase and pseudoazurin (2009), Acta Crystallogr. Sect. F, 65, 116-119.
[Kim 2009] Kim, S.W.; Fushinobu, S.; Zhou, S.; Wakagi, T.; Shoun, H. Eukaryotic nirK genes encoding copper-containing nitrite reductase: originating from the protomitochondrion? (2009), Appl. Environ. Microbiol., 75, 2652-2658.
[Lui 2009] Lui, F.E.; Kluger, R. Enhancing nitrite reductase activity of modified hemoglobin: bis-tetramers and their PEGylated derivatives (2009), Biochemistry, 48, 11912-11919.
[van Wonderen 2007] van Wonderen, J.H.; Knight, C.; Oganesyan, V.S.; George, S.J.; Zumft, W.G.; Cheesman, M.R. Activation of the cytochrome cd1 nitrite reductase from Paracoccus pantotrophus. Reaction of oxidized enzyme with substrate drives a ligand switch at heme c (2007), J. Biol. Chem., 282, 28207-28215.
[Li 2015] Li, Y.; Hodak, M.; Bernholc, J. Enzymatic mechanism of copper-containing nitrite reductase (2015), Biochemistry, 54, 1233-1242 .
[Lintuluoto 2016] Lintuluoto, M.; Lintuluoto, J.M. DFT study on enzyme turnover including proton and electron transfers of copper-containing nitrite reductase (2016), Biochemistry, 55, 4697-4707 .
[Fukuda 2014b] Fukuda, Y.; Tse, K.M.; Lintuluoto, M.; Fukunishi, Y.; Mizohata, E.; Matsumura, H.; Takami, H.; Nojiri, M.; Inoue, T. Structural insights into the function of a thermostable copper-containing nitrite reductase (2014), J. Biochem., 155, 123-135 .
[Sparacino-Watkins 2014] Sparacino-Watkins, C.E.; Tejero, J.; Sun, B.; Gauthier, M.C.; Thomas, J.; Ragireddy, V.; Merchant, B.A.; Wang, J.; Azarov, I.; Basu, P.; Gladwin, M.T. Nitrite reductase and nitric-oxide synthase activity of the mitochondrial molybdopterin enzymes mARC1 and mARC2 (2014), J. Biol. Chem., 289, 10345-10358 .
[Hedison 2019] Hedison, T.M.; Shenoy, R.T.; Iorgu, A.I.; Heyes, D.J.; Fisher, K.; Wright, G.S.A.; Hay, S.; Eady, R.R.; Antonyuk, S.V.; Hasnain, S.S.; Scrutton, N.S. Unexpected roles of a tether harboring a tyrosine gatekeeper residue in modular nitrite reductase catalysis (2019), ACS Catal., 9, 6087-6099 .
[Fukuda 2018] Fukuda, Y.; Matsusaki, T.; Tse, K.M.; Mizohata, E.; Murphy, M.E.P.; Inoue, T. Crystallographic study of dioxygen chemistry in a copper-containing nitrite reductase from Geobacillus thermodenitrificans (2018), Acta crystallogr. Sect.D, 74, 769-777 .
[Sasaki 2020] Sasaki, D.; Watanabe, T.F.; Eady, R.R.; Garratt, R.C.; Antonyuk, S.V.; Hasnain, S.S. Structures of substrate- and product-bound forms of a multi-domain copper nitrite reductase shed light on the role of domain tethering in protein complexes (2020), IUCrJ, 7, 557-565 .